RSBN1: pathway-derived functional interactions
Reactome functional interaction network. Organism: Homo sapiens.

RSBN1 is acted on by [expression control] MYC.